# O1a-O2a:*-C1y:C1c-C1c; O1a-O2a:*-C1y:C1c-C1c
KEGG reaction class RC02099 (atom-type changes at the reaction centre, the different atoms and the matched atoms)

Substrate-product pairs:
(2S,2'S)-Oscillol / (2S,2'S)-Oscillol 2,2'-di(alpha-L-fucoside)

Reactions:
(2S,2'S)-Oscillol <=> (2S,2'S)-Oscillol 2,2'-di(alpha-L-fucoside) (R07845)

Pathways:
Carotenoid biosynthesis (rn00906)
